Organism: Homo sapiens
Source: CellPhoneDB, functional category of intercellular communication
Parent category: receptor

Members (1):
1. LEPR

Category: cytokine receptor il6 family